SERPINA1: pathway-derived functional interactions
Reactome functional interaction network. Organism: Homo sapiens.

SERPINA1 acts on and is acted on by [activation, catalysis, same complex, shared input] FAM20C.
SERPINA1 is acted on by [activation] FAM20A.
SERPINA1 is acted on by [catalysis] CSNK1D.
SERPINA1 is acted on by [expression control] CEBPB, HNF4A, SP1, STAT3.
SERPINA1 is functionally linked, without direction, to [same complex, same reaction] TRAPPC2B.
SERPINA1 is functionally linked, without direction, to [same complex, shared input] GOLGA2, GORASP1, LMAN1, RAB1A, SAR1B, SEC13, SEC16A, SEC16B, SEC22B, SEC23A, SEC23IP, SEC24A, SEC24B, SEC24C, SEC24D, SEC31A, TFG, TRAPPC1, TRAPPC10, TRAPPC2L, TRAPPC3, TRAPPC4, TRAPPC5, TRAPPC6A, TRAPPC6B, TRAPPC9, USO1.
SERPINA1 is functionally linked, without direction, to [shared input] BET1, GOSR2, SCFD1, STX5.